Aryl hydrocarbon receptor（AhR）activation leads to Increase, Oxidative Stress
Key event relationship 3803, AOP-Wiki
Upstream event: Aryl hydrocarbon receptor（AhR）activation
Downstream event: Increase, Oxidative Stress

Part of:
- Binding and activation of AhR lead to cardiovascular aging (AOP 645)